InVivoViscosity_0 (Physiome JSim model)

MODEL NUMBER: 0157 MODEL NAME: InVivoViscosity SHORT DESCRIPTION: This model represents changes of blood viscosity due to the Fahraeus-Lindqvist effect as observed by Pries, Secomb et al. for flow in the rat mesentery.
***************************************************************************** I N V I V O V I S C O S I T Y ***************************************************************************** End of PROGRAM I N V I V O V I S C O S I T Y FIGURE: -------/\/\/\/\----o----/\/\/\/\-----CCCCC---o
DETAILED DESCRIPTION: This blood viscosity model represents the in vivo viscosity relationship, developed by Axel Pries, Tim Secomb et al., of the Fahraeus-Lindqvist effect. The development by Pries et al. is the latest in a series of refinements of the initial observation made by Fahraeus, that the hematocrit of blood flowing through a narrow tube differs from the hematocrit of the blood supply at the inlet.
Fahraeus's observation led him to distinguish between tube and discharge hematocrit and, more to the point of this model, led to his conclusion, with Lindqvist, that effective viscosity of the blood in narrow tubes must also vary with the diameter of the tube. Fahraeus and Lindqvist noticed that in tubes greater than 1 mm in diameter the bulk viscosity values for blood were acceptable for matching blood flow. On the other hand, as the tubes became smaller the effective viscosity was reduced. The effective viscosity is defined here as the viscosity calculated from Poiseuille's equation for a given pressure drop, tube inside diameter and tube length. Quantification and mathematical description of this effect, first in narrow glass tubes and later in vivo, followed.
The work by Pries, Secomb et al., represented in this model, shows that the effect in actual vessels in vivo is not as significant as the effect in narrow glass tubes, but must be accounted for in order to accurately represent flow in the microvasculature.
SHORTCOMINGS/GENERAL COMMENTS: They developed the following relationship to more closely match their observations:
_ _ | C _ _ 2 | _ _ 2 | * (1-HD) - 1 | D | | | D | eta = | 1 + (eta - 1) * -------------- * |-------| | * |-------| vivo | 0.45 C | D-1.1 | | | D-1.1 | | (1-0.45) - 1 |_ _| | |_ _| |_ _|
where
0.645 * -0.085D -0.06D eta = 6 * e + 3.2 - 2.44 * e 0.45
and
_ _ _ _ | -0.075D | | 1 | 1 C = | 0.8 + e | * | -1 + --------------- | + --------------- |_ _| | -11 12 | -11 12 |_ 1 + 10 * D _| 1 + 10 * D
Eta_vivo and eta^*_0.45 are the in vivo and 45% hematocrit relative effective viscosities respectively, D is the vessel diameter and HD is the discharge hematocrit. Note that the viscosities calculated here are unitless and are relative to that of plasma.
KEY WORDS: Fahraeus-Lindqvist effect, in vivo, blood viscosity, microvasculature, discharge hematocrit, vessel diameter, Cardiovascular System, Microcirculation, blood flow
REFERENCES: Pries AR, Secomb TW, Gebner T, Sperandio MB, Gross JF and Gaehtgens P; Resitance to blood flow in microvessels in vivo. Circulation Research 75:904-915, 1994.
Fahraeus R, Lindqvist T; The viscosity of the blood in narrow capillary tubes. American Journal of Physiology 96:562-568, 1931.
REVISION HISTORY: Original Author : BCarlson Date: 11/apr/06 Revised by: BEJ Date:13Jul11 : Update comment format


Rules and equations
- etav = (1 + (eta45 - 1) * ((1 - HD)^C - 1) / (0.55^C - 1) * (time / (time - 1.1))^2) * (time / (time - 1.1))^2
- eta45 = exp(time * (-0.085)) * 6 + 3.2 - exp(time^0.645 * (-0.06)) * 2.44
- C = (0.8 + exp(time * (-0.075))) * (-1 + 1 / (1 + 1e-11 * time^12)) + 1 / (1 + 1e-11 * time^12)

Parameters
HD = 0